Type-1-A-antigen (cpd36488) in ModelSEED biochemistry

formula C28H47N2O20R, charge 0; SMILES *O[C@@H]1O[C@H](CO)[C@@H](O)[C@H](O[C@@H]2O[C@H](CO)[C@H](O)[C@H](O[C@H]3O[C@H](CO)[C@H](O)[C@H](O)[C@H]3NC(C)=O)[C@H]2O[C@@H]2O[C@@H](C)[C@@H](O)[C@@H](O)[C@@H]2O)[C@H]1NC(C)=O

Synonyms: an A type 1 histo-blood group antigen; an N-acetyl-alpha-D-galactosaminyl-(1,3)[alpha-L-fucosyl-(1,2)]-beta-D-galactosyl-(1,3)-N-acetyl-beta-D-glucosamine-(1->protein]

MetaCyc Type-1-A-antigen

Formed in:
- UDP-GalNAc + Type-1-H-Antigen <=> UDP + H+ + Type-1-A-antigen (rxn46844)
Consumed in:
- GDP-beta-L-fucose + Type-1-A-antigen <=> GDP + H+ + Type-ALeb-antigen (rxn46888)